MNXR201644: reaction in the MetaNetX namespace

Reaction: H(+) (MNXM1) + nicotinamide (MNXM216) + N(2)-(ADP-D-ribosyl)-3',5'-cyclic GMP (MNXM746816) = 3',5'-cyclic GMP (MNXM731192) + NAD(+) (MNXM8)
Mass and charge balanced.
Compounds:
- H(+) (MNXM1; mnx:PROTON), H, charge 1, SMILES [H+]
- nicotinamide (MNXM216; chebi:17154), C6H6N2O, charge 0, SMILES NC(=O)C1=CC=CN=C1
- N(2)-(ADP-D-ribosyl)-3',5'-cyclic GMP (MNXM746816; chebi:142721), C25H30N10O20P3, charge -3, SMILES NC1=NC=NC2=C1N=CN2[C@@H]1O[C@H](COP(=O)([O-])OP(=O)([O-])OC[C@H]2OC(NC3=NC4=C(N=CN4[C@@H]4O[C@@H]5COP(=O)([O-])O[C@H]5[C@H]4O)C(=O)N3)[C@H](O)[C@@H]2O)[C@@H](O)[C@H]1O
- 3',5'-cyclic GMP (MNXM731192; chebi:57746), C10H11N5O7P, charge -1, SMILES NC1=NC2=C(N=CN2[C@@H]2O[C@@H]3COP(=O)([O-])O[C@H]3[C@H]2O)C(=O)N1
- NAD(+) (MNXM8; chebi:57540), C21H26N7O14P2, charge -1, SMILES NC(=O)C1=CC=C[N+]([C@@H]2O[C@H](COP(=O)([O-])OP(=O)([O-])OC[C@H]3O[C@@H](N4C=NC5=C4N=CN=C5N)[C@H](O)[C@@H]3O)[C@@H](O)[C@H]2O)=C1

The same reaction in each source database:
- Rhea 71899: 3',5'-cyclic GMP + NAD(+) = N(2)-(ADP-D-ribosyl)-3',5'-cyclic GMP + nicotinamide + H(+)
